A glycan

[Properties]
- Mass: 730.7 (PP-Dol)
- Composition: (GlcNAc)2 (Man)2 (PP-Dol)1

[Reactions]
- GDP-D-mannose + G00003 <=> GDP + G00004 (R05973, EC 2.4.1.132)
- GDP-D-mannose + G00004 <=> GDP + G00005 (R06238, EC 2.4.1.257)

[Pathways]
- N-Glycan biosynthesis (map00510)
- Metabolic pathways (map01100)

[Modules]
- N-glycan precursor biosynthesis (M00055)

This glycan is (GlcNAc)2 (Man)2 (PP-Dol)1.
KEGG glycan G00004

[Comment]
- Same as: C05861

[Cross-references]
- CCSD:  11499 11552 11887
- GlycomeDB: 5187
- JCGGDB: JCGG-STR026178
